ATP + dUMP = ADP + dUDP ( Pyrimidine Nucleotides and Nucleosides metabolism )
Source: INOH, through Pathway Commons. Organism: Homo sapiens.
Genes (1): DTYMK
Small molecules (4): ADP; ATP; dUDP; dUMP
The pairs below are inferred automatically from reactions and complexes. Any citations are for those, not for the pair itself. Where INOH names a whole class, such as kinases, every member is listed, tested or not.

Relations between its molecules:
- Each of dUMP, dUDP is consumed under control of DTYMK.
- dUMP is used to produce dUDP.
- dUDP is used to produce ATP, dUMP.
- DTYMK controls production of dUDP, dUMP.
- ADP reacts with dUDP.